dityrosine (cpd47013) in ModelSEED biochemistry

formula C18H20N2O6, charge 0, mass 358.35; SMILES [NH3+]C(Cc1ccc(O)c(-c2cc(CC([NH3+])C(=O)[O-])ccc2O)c1)C(=O)[O-]; InChIKey OQALFHMKVSJFRR-UHFFFAOYSA-N

Synonyms: 3,3'-(6,6'-dihydroxybiphenyl-3,3'-diyl)bis(2-aminopropanoate; 3,3'-dityrosine; bityrosine; o,o-dityrosine

MetaCyc CPD-22382

Formed in:
- H+ [inside] + dityrosine [outside] <=> H+ [outside] + dityrosine [inside] (rxn59261)